NKTR (natural killer-tumor recognition sequence)
Signalling relations curated in SPIKE. Organism: Homo sapiens.

Upstream: ATM regulates (effect not stated) NKTR by phosphorylation [Matsuoka 2007, PMID 17525332]
Interacts with: MAPK14 (Y2H) [PMID 20936779]